# VIP peptides (gene VIP, UniProt P32649, HMDBP12706)

Organism: Oryctolagus cuniculus
Specific function: VIP causes vasodilation, lowers arterial blood pressure, stimulates myocardial contractility, increases glycogenolysis and relaxes the smooth muscle of trachea, stomach and gall bladder.PHM-27 is a potent agonist of the calcitonin receptor CALCR, with similar efficacy as calcitonin (By similarity). PHI also causes vasodilation.
Domains: Hormone_2 (PF00123)

## Associated metabolites
Calcitonin

## Gene Ontology
Biological process: mRNA stabilization; prolactin secretion
Cellular component: extracellular region
Molecular function: hormone activity

## References
PMID 2342988